Timm9 (MGI:MGI:1353436)
Organism: Mus musculus
Type: Gene Ontology causal activity model

Other statements:
- Timm9 (located in mitochondrion (part of brain)) [PMID 14651853]
- Timm9 (located in mitochondrion (part of heart)) [PMID 14651853]
- Timm9 (located in mitochondrion (part of liver)) [PMID 14651853]
- Timm9 (located in mitochondrion (part of metanephros)) [PMID 14651853]
- Timm9 (located in mitochondrion) [PMID 18614015]